# SAM regulon

Organism: Clostridium cellulolyticum H10
Source: RegPrecise 3
Regulator type: RNA regulatory element
Size: 1 genes in 1 operons
Method: comparative genomics reconstruction; positions are relative to the first gene's start codon

Regulated operons:
Operon metK
  Element: CCTTATCAAGAGAGG... at -197 (score 92.7)
  metK (Ccel_0087): S-adenosylmethionine synthetase (EC 2.5.1.6)

Biological process: Methionine biosynthesis
Effector: S-adenosylmethionine
Regulator family: RF00162
Regulog: SAM - Clostridiaceae
